Causal activity model. Organism: Mus musculus.

1. RNA polymerase II general transcription initiation factor activity, enabled by Prrx1 [PMID 32188878]
   input: Mir875 [PMID 32188878]
   occurs in: mesenchymal cell [PMID 32188878]

2. RNA polymerase II general transcription initiation factor activity, enabled by Prrx2 [PMID 32188878]
   input: Mir875 [PMID 32188878]
   occurs in: mesenchymal cell [PMID 32188878]

3. activity of Mir875 [PMID 32188878]
   part of: platelet-derived growth factor receptor signaling pathway [PMID 32188878]

4. activity of Mir875 [PMID 32188878]
   part of: cell migration (occurs in dental pulp) [PMID 32188878]

5. activity of Mir875 [PMID 32188878]
   occurs in: mesenchyme [PMID 32188878]

6. activity of Mir875 [PMID 32188878]
   part of: miRNA-mediated post-transcriptional gene silencing (occurs in dental pulp; input Pten; input Stat1) [PMID 32188878]

7. activity of Mir875 [PMID 32188878]
   occurs in: tooth [PMID 32188878]

8. activity of Mir875 [PMID 32188878]
   occurs in: embryo [PMID 32188878]

9. activity of Mir875 [PMID 32188878]
   part of: odontogenesis [PMID 32188878]

10. activity of Krt14 [PMID 32188878]
   occurs in: embryo [PMID 32188878]

11. activity of Vim [PMID 32188878]
   occurs in: embryo [PMID 32188878]

12. activity of Mir875 [PMID 32188878]
   occurs in: dental papilla [PMID 32188878]

13. activity of Mir875 [PMID 32188878]
   part of: odontoblast differentiation [PMID 32188878]

14. activity of Mir875 [PMID 32188878]
   part of: miRNA-mediated gene silencing by inhibition of translation (occurs in dental pulp; input Pten) [PMID 32188878]

15. activity of Mir875 [PMID 32188878]
   part of: protein phosphorylation (input Akt1) [PMID 32188878]

16. activity of Mir875 [PMID 32188878]
   part of: positive regulation of dentin-containing tooth bud formation by mesenchymal-epithelial signaling [PMID 32188878]

Gene products: Akt1, Krt14, Mir875, Prrx1, Prrx2, Pten, Stat1, Vim

Model: PMID:32188878 Mir875 mouse